Organism: Prochlorococcus marinus (strain MIT 9313)

Sub-pathway: glutathione from L-cysteine and L-glutamate
Step 2 of 2: Glutathione synthetase, gene gshB (PMT_2061), UniProt Q7TUK9, EC 6.3.2.3
  gamma-L-glutamyl-L-cysteine + glycine + ATP = glutathione + ADP + phosphate + H(+) [RHEA:13557]
  Cofactors: Mg(2+), Mn(2+)
  Evidence for the pathway: by sequence model

Pathway: glutathione biosynthesis (sulfur metabolism) in Prochlorococcus marinus (strain MIT 9313).
